Caption: Red indicates upregulation; green indicates downregulation.
Paper: Borna Disease Virus Infection Perturbs Energy Metabolites and Amino Acids in Cultured Human Oligodendroglia Cells. Rongzhong Huang, et al. PLoS One. 2012;7(9):e44665. PMC3436876, Figure 5
Pathway figure: Borna Disease Virus Infection Perturbs Energy Metabolites and Amino Acids in Cultured Human Oligodendroglia Cells
